Ca(2+)(in) = Ca(2+)(out)
Rhea reaction RHEA:29671 (part 1 of 2)

Left side:
- Ca(2+) [calcium(2+)] (inside): CHEBI:29108; formula Ca, charge 2; SMILES [Ca+2]
Right side:
- Ca(2+) [calcium(2+)] (outside): CHEBI:29108; formula Ca, charge 2; SMILES [Ca+2]
Reaction SMILES (left to right): [Ca+2]>>[Ca+2]
Status: approved, transport across a membrane, chemically balanced.
Cross-references: Reactome R-HSA-139854.3; Reactome R-HSA-139855.3; Reactome R-HSA-169683.7; Reactome R-HSA-2089943.3; Reactome R-HSA-210420.4; Reactome R-HSA-2534359.2; Reactome R-HSA-265645.2; Reactome R-HSA-2685505.3; Reactome R-HSA-2855020.4; Reactome R-HSA-3295579.4; Reactome R-HSA-399712.5; Reactome R-HSA-418309.2; Reactome R-HSA-426223.2; Reactome R-HSA-432164.5; Reactome R-HSA-434798.2; Reactome R-HSA-4420052.3; Reactome R-HSA-451311.3; Reactome R-HSA-5577213.10; Reactome R-HSA-622326.4; Reactome R-HSA-629595.4; Reactome R-HSA-8949145.2; Reactome R-HSA-8949178.2; Reactome R-HSA-9659515.2; Reactome R-HSA-9663785.2; Reactome R-HSA-9701055.2; Reactome R-HSA-9701141.2; Reactome R-HSA-9706720.2; Reactome R-HSA-9717215.2; Reactome R-HSA-9754616.2; Reactome R-HSA-9858800.1; Reactome R-HSA-9905934.1; EcoCyc TRANS-RXN-144; MetaCyc TRANS-RXN-144

Enzymes curated in Swiss-Prot (471 proteins, 41 organisms):
- Arabidopsis thaliana (Mouse-ear cress): OSCA1.3, Hyperosmolality-gated Ca2+ permeable channel 1.3 (B5TYT3; experimental; PMID:32846426); WTS, Calcium-permeable cation-selective channel WeiTsing (C5I9W9; experimental; PMID:37295403); MCU1, Calcium uniporter protein 1, mitochondrial (F4I111; experimental; PMID:28031475); MCU3, Calcium uniporter protein 3, mitochondrial (O64823; by similarity); MCU4, Calcium uniporter protein 4, mitochondrial (Q1PE15; by similarity); MCU2, Calcium uniporter protein 2, mitochondrial (Q8VYR0; by similarity); MCU5, Calcium uniporter protein 5, mitochondrial (Q9FJV7; by similarity); MCU6, Chloroplastic calcium uniporter protein (Q9LVR5; experimental; PMID:31182842); OSCA1.7, Hyperosmolality-gated Ca2+ permeable channel 1.7 (Q9SY14; experimental; PMID:32846426)
- Aspergillus fischeri (strain ATCC 1020 / DSM 3700 / CBS 544.65 / FGSC A1164 / JCM 1740 / NRRL 181 / WB 181) (Neosartorya fischeri): mcu, Calcium uniporter protein, mitochondrial (A1CWT6; experimental; PMID:29995855)
- Bos taurus (Bovine): TMEM150C, Transmembrane protein 150C (A5D7C9; by similarity); TRPC1, Short transient receptor potential channel 1 (O18784; by similarity); TRPC2, Short transient receptor potential channel 2 homolog (O62826; by similarity); VDAC1, Non-selective voltage-gated ion channel VDAC1 (P45879; by similarity); CHRNA7, Neuronal acetylcholine receptor subunit alpha-7 (P54131; by similarity); TRPC4, Short transient receptor potential channel 4 (P79100; experimental; PMID:8947038); CNGA1, Cyclic nucleotide-gated channel alpha-1 (Q00194; experimental; PMID:10352032); CNGA2, Cyclic nucleotide-gated channel alpha-2 (Q03041; experimental; PMID:9878057); CHRNA3, Neuronal acetylcholine receptor subunit alpha-3 (Q07263; by similarity); CNGB1, Cyclic nucleotide-gated channel beta-1 (Q28181; experimental; PMID:10352032); CNGA3, Cyclic nucleotide-gated channel alpha-3 (Q29441; experimental; PMID:7512693, PMID:8170936); TMCO1, Calcium load-activated calcium channel (Q3T0N3; by similarity); PKD2, Polycystin-2 (Q4GZT3; by similarity); CLDN10, Claudin-10 (Q5E9L0; by similarity); P2RX4, P2X purinoceptor 4 (Q5E9U1; by similarity); CLDN2, Claudin-2 (Q765P1; by similarity); CHRNB4, Neuronal acetylcholine receptor subunit beta-4 (Q8SPU6; by similarity); CHRNA5, Neuronal acetylcholine receptor subunit alpha-5 (Q8SPU7; by similarity); ITPR3, Inositol 1,4,5-trisphosphate-gated calcium channel ITPR3 (Q8WN95; by similarity); ITPR2, Inositol 1,4,5-trisphosphate-gated calcium channel ITPR2 (Q8WN96; by similarity); TRPC5, Short transient receptor potential channel 5 (Q9MYV9; experimental; PMID:10816590); TRPC6, Short transient receptor potential channel 6 (Q9MYW0; by similarity); ITPR1, Inositol 1,4,5-trisphosphate-gated calcium channel ITPR1 (Q9TU34; by similarity); CLDN16, Claudin-16 (Q9XT98; by similarity)
- Caenorhabditis elegans: tmc-1, Transmembrane channel-like protein 1 (D3KZG3; experimental; PMID:23364694); asic-1, Degenerin-like protein asic-1 (O01635; by similarity); tax-4, Cyclic nucleotide-gated channel (Q03611; experimental; PMID:35233102); mcu-1, Calcium uniporter protein, mitochondrial (Q21121; experimental; PMID:25313960, PMID:31983639)
- Callithrix jacchus (White-tufted-ear marmoset) (Simia Jacchus): MCOLN3, Mucolipin-3 (F6RG56; experimental; PMID:29019979)
- Cavia porcellus (Guinea pig): CACNA1C, Voltage-dependent L-type calcium channel subunit alpha-1C (O35505; experimental; PMID:10101289); HTR3A, 5-hydroxytryptamine receptor 3A (O70212; by similarity); P2RX2, P2X purinoceptor 2 (O70397; by similarity); Trpv1, Transient receptor potential cation channel subfamily V member 1 (Q6R5A3; experimental; PMID:12243775)
- Cyphellophora europaea (strain CBS 101466) (Phialophora europaea): MCU, Calcium uniporter protein, mitochondrial (W2SDE2; experimental; PMID:29995857)
- Dictyostelium discoideum (Social amoeba): mcu, Calcium uniporter protein, mitochondrial (Q54LT0; experimental; PMID:33296646)
- Drosophila melanogaster (Fruit fly): RyR, Ryanodine receptor (Q24498; by similarity); MCU, Calcium uniporter protein, mitochondrial (Q8IQ70; experimental; PMID:28726639, PMID:33296646); Orai, Calcium release-activated calcium channel protein 1 (Q9U6B8; physiological direction right-to-left; experimental; PMID:16582901, PMID:16645049, PMID:16921383, PMID:23180775)
- Gallus gallus (Chicken): TRPV4, Transient receptor potential cation channel subfamily V member 4 (A0A1D5PXA5; experimental; PMID:11081638, PMID:19864432); TMEM63B, Mechanosensitive cation channel TMEM63B (A0A8V0ZB02; by similarity); CACNA1S, Voltage-dependent L-type calcium channel subunit alpha-1S (O42398; by similarity); CACNA1D, Voltage-dependent L-type calcium channel subunit alpha-1D (O73700; by similarity); CACNA1A, Voltage-dependent P/Q-type calcium channel subunit alpha-1A (O73705; by similarity); CACNA1B, Voltage-dependent N-type calcium channel subunit alpha-1B (O73706; by similarity); CACNA1C, Voltage-dependent L-type calcium channel subunit alpha-1C (O73707; by similarity); CHRNA2, Neuronal acetylcholine receptor subunit alpha-2 (P09480; by similarity); CHRNA3, Neuronal acetylcholine receptor subunit alpha-3 (P09481; by similarity); CHRNA4, Neuronal acetylcholine receptor subunit alpha-4 (P09482; by similarity); CHRNB2, Neuronal acetylcholine receptor subunit beta-2 (P09484; by similarity); CHRNA7, Neuronal acetylcholine receptor subunit alpha-7 (P22770; by similarity); CHRNA5, Neuronal acetylcholine receptor subunit alpha-5 (P26152; by similarity); CHRNB4, Neuronal acetylcholine receptor subunit beta-4 (P26153; by similarity); CHRNB3, Neuronal acetylcholine receptor subunit beta-3 (P43679; by similarity); CHRNA6, Neuronal acetylcholine receptor subunit alpha-6 (P49581; experimental; PMID:9203638); ASIC1, Acid-sensing ion channel 1 (Q1XA76; by similarity); CHRNA10, Neuronal acetylcholine receptor subunit alpha-10 (Q9I8C7; by similarity); CHRNA9, Neuronal acetylcholine receptor subunit alpha-9 (Q9PTS8; by similarity)
- Gibberella zeae (strain ATCC MYA-4620 / CBS 123657 / FGSC 9075 / NRRL 31084 / PH-1) (Wheat head blight fungus) (Fusarium graminearum): MCU, Calcium uniporter protein, mitochondrial (A0A0E0RX65; experimental; PMID:29995856)
- Homo sapiens (Human): ANO9, Anoctamin-9 (A1A5B4; experimental; PMID:29604966, PMID:36520003); HTR3E, 5-hydroxytryptamine receptor 3E (A5X5Y0; experimental; PMID:17392525); TMEM150C, Transmembrane protein 150C (B9EJG8; by similarity); CACNA1A, Voltage-dependent P/Q-type calcium channel subunit alpha-1A (O00555; experimental; PMID:10049321, PMID:10753886, PMID:11723274, PMID:15293273, PMID:19232643, PMID:24836863, PMID:26716990); GRIN2D, Glutamate receptor ionotropic, NMDA 2D (O15399; experimental; PMID:26875626); P2RX6, P2X purinoceptor 6 (O15547; curator inference; PMID:22378790); GRID2, Glutamate receptor ionotropic, delta-2 (O43424; experimental; PMID:40957579, PMID:34936451); CACNA1G, Voltage-dependent T-type calcium channel subunit alpha-1G (O43497; experimental; PMID:10648811, PMID:26456284, PMID:26715324, PMID:29878067); GRIN3B, Glutamate receptor ionotropic, NMDA 3B (O60391; by similarity); CACNA1F, Voltage-dependent L-type calcium channel subunit alpha-1F (O60840; experimental; PMID:15897456, PMID:27226626); TRPA1, Transient receptor potential cation channel subfamily A member 1 (O75762; experimental; PMID:21195050, PMID:33152265); TRPM2, Transient receptor potential cation channel subfamily M member 2 (O94759; experimental; PMID:11385575, PMID:11509734); TMEM63A, Mechanosensitive cation channel TMEM63A (O94886; by similarity); CACNA1H, Voltage-dependent T-type calcium channel subunit alpha-1H (O95180; experimental; PMID:24277868, PMID:25907736, PMID:27149520, PMID:27729216, PMID:9670923, PMID:9930755); HTR3B, 5-hydroxytryptamine receptor 3B (O95264; experimental; PMID:10521471, PMID:17392525, PMID:9950429); CHRNB2, Neuronal acetylcholine receptor subunit beta-2 (P17787; experimental; PMID:17132685, PMID:20881005); VDAC1, Non-selective voltage-gated ion channel VDAC1 (P21796; by similarity); RYR1, Ryanodine receptor 1 (P21817; experimental; PMID:11741831, PMID:16163667, PMID:18268335, PMID:18650434, PMID:26115329); CNGA1, Cyclic nucleotide-gated channel alpha-1 (P29973; by similarity); CHRNA5, Neuronal acetylcholine receptor subunit alpha-5 (P30532; experimental; PMID:20881005); CHRNB4, Neuronal acetylcholine receptor subunit beta-4 (P30926; experimental; PMID:20881005, PMID:9203638); CHRNA3, Neuronal acetylcholine receptor subunit alpha-3 (P32297; experimental; PMID:20881005); CHRNA7, Neuronal acetylcholine receptor subunit alpha-7 (P36544; experimental; PMID:33735609, PMID:8145738); GRIK1, Glutamate receptor ionotropic, kainate 1 (P39086; by similarity); GRIA1, Glutamate receptor 1 (P42261; by similarity); GRIA2, Glutamate receptor 2 (P42262; by similarity); GRIA3, Glutamate receptor 3 (P42263; by similarity); CHRNA4, Neuronal acetylcholine receptor subunit alpha-4 (P43681; experimental; PMID:17132685, PMID:20881005); HTR3A, 5-hydroxytryptamine receptor 3A (P46098; experimental; PMID:10521471, PMID:17392525, PMID:9950429); GRIA4, Glutamate receptor 4 (P48058; by similarity); TRPC1, Short transient receptor potential channel 1 (P48995; experimental; PMID:11139478, PMID:15016832, PMID:39478185); P2RX1, P2X purinoceptor 1 (P51575; experimental; PMID:10440098, PMID:15056721, PMID:8961184); P2RX3, P2X purinoceptor 3 (P56373; experimental; PMID:10440098); CLDN2, Claudin-2 (P57739; by similarity); ASIC1, Acid-sensing ion channel 1 (P78348; experimental; PMID:21036899); CLDN10, Claudin-10 (P78369; experimental; PMID:19383724); CACNA1B, Voltage-dependent N-type calcium channel subunit alpha-1B (Q00975; experimental; PMID:25296916); CACNA1D, Voltage-dependent L-type calcium channel subunit alpha-1D (Q01668; experimental; PMID:21131953, PMID:23913001, PMID:25620733, PMID:28472301); GRIN1, Glutamate receptor ionotropic, NMDA 1 (Q05586; experimental; PMID:21376300, PMID:26875626, PMID:26919761, PMID:28126851, PMID:38538865, PMID:7679115, PMID:7681588, PMID:7685113); CHRNB3, Neuronal acetylcholine receptor subunit beta-3 (Q05901; by similarity); GRIN2A, Glutamate receptor ionotropic, NMDA 2A (Q12879; experimental; PMID:20890276, PMID:24504326, PMID:26875626, PMID:26919761, PMID:28242877, PMID:36117210, PMID:38538865, PMID:8768735); GRIK2, Glutamate receptor ionotropic, kainate 2 (Q13002; experimental; PMID:7536611); GRIK3, Glutamate receptor ionotropic, kainate 3 (Q13003; by similarity); GRIN2B, Glutamate receptor ionotropic, NMDA 2B (Q13224; experimental; PMID:24272827, PMID:24863970, PMID:26875626, PMID:26919761, PMID:27839871, PMID:28095420, PMID:28126851, PMID:38538865, PMID:8768735); TRPC3, Short transient receptor potential channel 3 (Q13507; experimental; PMID:10611319, PMID:29726814, PMID:30139744, PMID:35051376, PMID:9417057, PMID:9930701); PKD2, Polycystin-2 (Q13563; experimental; PMID:11854751, PMID:15692563, PMID:31441214, PMID:38483987); CACNA1S, Voltage-dependent L-type calcium channel subunit alpha-1S (Q13698; experimental; PMID:28012042); CACNA1C, Voltage-dependent L-type calcium channel subunit alpha-1C (Q13936; experimental; PMID:12181424, PMID:15454078, PMID:15863612, PMID:16299511, PMID:17224476, PMID:20953164, PMID:23677916, PMID:24728418, PMID:25260352, PMID:25633834, PMID:26253506, PMID:27218670, PMID:28119464, PMID:29078335, PMID:30023270, PMID:30172029, PMID:31430211, PMID:34163037, PMID:8099908); CNGB1, Cyclic nucleotide-gated channel beta-1 (Q14028; physiological direction right-to-left; by similarity); ITPR2, Inositol 1,4,5-trisphosphate-gated calcium channel ITPR2 (Q14571; by similarity); ITPR3, Inositol 1,4,5-trisphosphate-gated calcium channel ITPR3 (Q14573; experimental; PMID:37898605); ITPR1, Inositol 1,4,5-trisphosphate-gated calcium channel ITPR1 (Q14643; experimental; PMID:10620513, PMID:27108797); GRIN2C, Glutamate receptor ionotropic, NMDA 2C (Q14957; experimental; PMID:26875626); RYR3, Ryanodine receptor 3 (Q15413; experimental; PMID:12354756, PMID:9395096); CHRNA2, Neuronal acetylcholine receptor subunit alpha-2 (Q15822; by similarity); CHRNA6, Neuronal acetylcholine receptor subunit alpha-6 (Q15825; by similarity); CACNA1E, Voltage-dependent R-type calcium channel subunit alpha-1E (Q15878; experimental; PMID:30343943, PMID:7536609); CNGA2, Cyclic nucleotide-gated channel alpha-2 (Q16280; by similarity); CNGA3, Cyclic nucleotide-gated channel alpha-3 (Q16281; by similarity); TMEM63B, Mechanosensitive cation channel TMEM63B (Q5T3F8; experimental; PMID:38127458); HTR3D, 5-hydroxytryptamine receptor 3D (Q70Z44; experimental; PMID:17392525); CATSPER4, Cation channel sperm-associated protein 4 (Q7RTX7; curator inference; PMID:21412338, PMID:21412339); TRPM8, Transient receptor potential cation channel subfamily M member 8 (Q7Z2W7; experimental; PMID:16174775); PKD1L3, Polycystin-1-like protein 3 (Q7Z443; experimental; PMID:19464260); TRPM1, Transient receptor potential cation channel subfamily M member 1 (Q7Z4N2; experimental; PMID:11535825, PMID:21278253); CALHM3, Calcium homeostasis modulator protein 3 (Q86XJ0; by similarity); CATSPER3, Cation channel sperm-associated protein 3 (Q86XQ3; curator inference; PMID:21412338, PMID:21412339); CALHM1, Calcium homeostasis modulator protein 1 (Q8IU99; experimental; PMID:22711817, PMID:23300080); CNGA4, Cyclic nucleotide-gated channel alpha-4 (Q8IV77; physiological direction right-to-left; by similarity); MCOLN2, Mucolipin-2 (Q8IZK6; experimental; PMID:19940139); CALHM5, Calcium homeostasis modulator protein 5 (Q8N5C1; experimental; PMID:41894331); CLDN19, Claudin-19 (Q8N6F1; by similarity); MCU, Calcium uniporter protein, mitochondrial (Q8NE86; experimental; PMID:21685888, PMID:24560927, PMID:29954988, PMID:29995857, PMID:30638448, PMID:31080062, PMID:32494073, PMID:33296646); CATSPER1, Cation channel sperm-associated protein 1 (Q8NEC5; curator inference; PMID:21412338, PMID:21412339); TRPV1, Transient receptor potential cation channel subfamily V member 1 (Q8NER1; experimental; PMID:11050376, PMID:11226139, PMID:12077606); TRPV3, Transient receptor potential cation channel subfamily V member 3 (Q8NET8; experimental; PMID:12077604, PMID:12077606, PMID:26818531, PMID:38691614); TPCN2, Two pore channel protein 2 (Q8NHX9; physiological direction right-to-left; experimental; PMID:19387438, PMID:20880839, PMID:24502975, PMID:27140606, PMID:32167471); GRIN3A, Glutamate receptor ionotropic, NMDA 3A (Q8TCU5; by similarity); MCOLN3, Mucolipin-3 (Q8TDD5; experimental; PMID:18369318); TMC2, Transmembrane channel-like protein 2 (Q8TDI7; by similarity); TMC1, Transmembrane channel-like protein 1 (Q8TDI8; by similarity); HTR3C, 5-hydroxytryptamine receptor 3C (Q8WXA8; experimental; PMID:17392525); PIEZO1, Piezo-type mechanosensitive ion channel component 1 (Q92508; experimental; PMID:25955826); RYR2, Ryanodine receptor 2 (Q92736; experimental; PMID:17984046, PMID:27733687, PMID:33536282); P2RX5, P2X purinoceptor 5 (Q93086; experimental; PMID:12761352); ORAI1, Calcium release-activated calcium channel protein 1 (Q96D31; physiological direction right-to-left; experimental; PMID:16921383, PMID:17442569, PMID:19182790, PMID:19249086, PMID:19622606, PMID:19706554, PMID:22641696, PMID:26221052, PMID:33941685); CATSPER2, Cation channel sperm-associated protein 2 (Q96P56; curator inference; PMID:21412338, PMID:21412339); TRPM7, Transient receptor potential cation channel subfamily M member 7 (Q96QT4; experimental; PMID:11385574, PMID:36027648); PANX3, Pannexin-3 (Q96QZ0; by similarity); PANX1, Pannexin-1 (Q96RD7; experimental; PMID:16908669, PMID:33947837); ORAI2, Protein orai-2 (Q96SN7; physiological direction right-to-left; experimental; PMID:16807233, PMID:17442569, PMID:17452328, PMID:19182790, PMID:19706554, PMID:32415068, PMID:33941685); P2RX4, P2X purinoceptor 4 (Q99571; experimental; PMID:9016352); P2RX7, P2X purinoceptor 7 (Q99572; experimental; PMID:20453110); ORAI3, Protein orai-3 (Q9BRQ5; physiological direction right-to-left; experimental; PMID:16807233, PMID:17442569, PMID:19182790, PMID:19622606, PMID:20354224, PMID:32415068); TMEM109, Voltage-gated monoatomic cation channel TMEM109 (Q9BVC6; by similarity); TRPM6, Transient receptor potential cation channel subfamily M member 6 (Q9BX84; experimental; PMID:14576148, PMID:16636202); MCOLN1, Mucolipin-1 (Q9GZU1; experimental; PMID:25720963, PMID:29019983); CHRNA10, Neuronal acetylcholine receptor subunit alpha-10 (Q9GZZ6; experimental; PMID:11752216); TRPV6, Transient receptor potential cation channel subfamily V member 6 (Q9H1D0; experimental; PMID:11097838, PMID:11248124, PMID:11278579, PMID:15184369); PIEZO2, Piezo-type mechanosensitive ion channel component 2 (Q9H5I5; by similarity); TRPV4, Transient receptor potential cation channel subfamily V member 4 (Q9HBA0; experimental; PMID:11025659, PMID:16293632, PMID:18587396, PMID:18695040, PMID:18826956, PMID:20037586, PMID:21964574, PMID:22526352, PMID:23136043, PMID:25256292, PMID:29899501); TRPM3, Transient receptor potential cation channel subfamily M member 3 (Q9HCF6; experimental; PMID:12672799, PMID:12672827, PMID:32343227, PMID:32427099); TRPC7, Short transient receptor potential channel 7 (Q9HCX4; by similarity); TRPV5, Transient receptor potential cation channel subfamily V member 5 (Q9NQA5; experimental; PMID:11549322, PMID:18768590); CNGB3, Cyclic nucleotide-gated channel beta-3 (Q9NQW8; by similarity); TAS2R14, Taste receptor type 2 member 14 (Q9NYV8; experimental; PMID:38776963); PKD2L1, Polycystin-2-like protein 1 (Q9P0L9; experimental; PMID:10517637, PMID:11959145, PMID:24336289, PMID:25820328, PMID:27754867); CACNA1I, Voltage-dependent T-type calcium channel subunit alpha-1I (Q9P0X4; experimental; PMID:33704440); TMEM63C, Osmosensitive cation channel TMEM63C (Q9P1W3; by similarity); P2RX2, P2X purinoceptor 2 (Q9UBL9; experimental; PMID:10570044); TRPC4, Short transient receptor potential channel 4 (Q9UBN4; experimental; PMID:11042129, PMID:11713258, PMID:16144838, PMID:19996314); CHRNA9, Neuronal acetylcholine receptor subunit alpha-9 (Q9UGM1; experimental; PMID:11752216); ASIC3, Acid-sensing ion channel 3 (Q9UHC3; by similarity); TRPC5, Short transient receptor potential channel 5 (Q9UL62; experimental; PMID:16284075, PMID:37137991, PMID:38959890); GRID1, Glutamate receptor ionotropic, delta-1 (Q9ULK0; by similarity); TPCN1, Two pore channel protein 1 (Q9ULQ1; physiological direction right-to-left; experimental; PMID:19387438); TMCO1, Calcium load-activated calcium channel (Q9UM00; experimental; PMID:27212239); TRPC6, Short transient receptor potential channel 6 (Q9Y210; experimental; PMID:19936226, PMID:26892346, PMID:9930701); CLDN16, Claudin-16 (Q9Y5I7; by similarity); TRPV2, Transient receptor potential cation channel subfamily V member 2 (Q9Y5S1; experimental; PMID:10201375)
- Metarhizium acridum (strain CQMa 102): Mcu, Calcium uniporter protein, mitochondrial (E9DVV4; experimental; PMID:29995856)
- Mus musculus (Mouse): Pkd2l1, Polycystin-2-like protein 1 (A2A259; experimental; PMID:15548533, PMID:16891422, PMID:18535624, PMID:19464260, PMID:20406802, PMID:20538909, PMID:21185261, PMID:22420714, PMID:24336288, PMID:24336289, PMID:29567962); Ryr3, Ryanodine receptor 3 (A2AGL3; experimental; PMID:8702664, PMID:9582272); Grin3a, Glutamate receptor ionotropic, NMDA 3A (A2AIR5; by similarity); Catsper2, Cation channel sperm-associated protein 2 (A2ARP9; curator inference; PMID:21412339); Grik3, Glutamate receptor ionotropic, kainate 3 (B1AS29; experimental; PMID:17620617, PMID:20007474); Calhm1, Calcium homeostasis modulator protein 1 (D3Z291; experimental; PMID:29681531); Cngb1, Cyclic nucleotide-gated channel beta-1 (E1AZ71; curator inference; PMID:16980309); Piezo1, Piezo-type mechanosensitive ion channel component 1 (E2JF22; experimental; PMID:20813920); Ryr1, Ryanodine receptor 1 (E9PZQ0; experimental; PMID:18268335, PMID:21156754, PMID:7621815); Ryr2, Ryanodine receptor 2 (E9Q401; experimental; PMID:10473538, PMID:33536282); Calhm3, Calcium homeostasis modulator protein 3 (J3QMI4; experimental; PMID:29681531); Trpm3, Transient receptor potential cation channel subfamily M member 3 (J9SQF3; experimental; PMID:15824111, PMID:18978782, PMID:20401728, PMID:32780479); Pkd2, Polycystin-2 (O35245; experimental; PMID:12640140, PMID:27760766, PMID:29443690, PMID:35835458); P2rx6, P2X purinoceptor 6 (O54803; by similarity); Cacna1b, Voltage-dependent N-type calcium channel subunit alpha-1B (O55017; by similarity); Chrna4, Neuronal acetylcholine receptor subunit alpha-4 (O70174; by similarity); Cacna1h, Voltage-dependent T-type calcium channel subunit alpha-1H (O88427; by similarity); Cldn2, Claudin-2 (O88552; experimental; PMID:19114638, PMID:32149733); Itpr1, Inositol 1,4,5-trisphosphate-gated calcium channel ITPR1 (P11881; experimental; PMID:11955285, PMID:20813840, PMID:28416699, PMID:35568199, PMID:38099643); Gria1, Glutamate receptor 1 (P23818; by similarity); Gria2, Glutamate receptor 2 (P23819; by similarity); Htr3a, 5-hydroxytryptamine receptor 3A (P23979; by similarity); Cnga1, Cyclic nucleotide-gated channel alpha-1 (P29974; by similarity); Grin2a, Glutamate receptor ionotropic, NMDA 2A (P35436; experimental; PMID:12008020, PMID:1374164); Grin1, Glutamate receptor ionotropic, NMDA 1 (P35438; experimental; PMID:12008020, PMID:12860921, PMID:14602821, PMID:1532151, PMID:8060614, PMID:9049108); Grik2, Glutamate receptor ionotropic, kainate 2 (P39087; experimental; PMID:17620617, PMID:20007474, PMID:7681676); Chrna7, Neuronal acetylcholine receptor subunit alpha-7 (P49582; by similarity); P2rx1, P2X purinoceptor 1 (P51576; by similarity); Trpv5, Transient receptor potential cation channel subfamily V member 5 (P69744; experimental; PMID:12077127, PMID:14679186); Itpr3, Inositol 1,4,5-trisphosphate-gated calcium channel ITPR3 (P70227; experimental; PMID:20813840, PMID:9065779); Ano9, Anoctamin-9 (P86044; experimental; PMID:29604966); Cacna1a, Voltage-dependent P/Q-type calcium channel subunit alpha-1A (P97445; by similarity); Grin2b, Glutamate receptor ionotropic, NMDA 2B (Q01097; experimental; PMID:1377365, PMID:20141836, PMID:26912815); Grin2c, Glutamate receptor ionotropic, NMDA 2C (Q01098; experimental; PMID:1377365); Cacna1c, Voltage-dependent L-type calcium channel subunit alpha-1C (Q01815; experimental; PMID:10973973, PMID:14609949, PMID:18586882, PMID:21216955, PMID:25368181, PMID:28119464); Cacna1s, Voltage-dependent L-type calcium channel subunit alpha-1S (Q02789; by similarity); Grin2d, Glutamate receptor ionotropic, NMDA 2D (Q03391; experimental; PMID:1385220); Pkd1l3, Polycystin-1-like protein 3 (Q2EG98; experimental; PMID:16891422, PMID:18535624, PMID:20406802, PMID:21185261, PMID:22420714, PMID:34381056); Chrna5, Neuronal acetylcholine receptor subunit alpha-5 (Q2MKA5; by similarity); Trpm1, Transient receptor potential cation channel subfamily M member 1 (Q2TV84; by similarity); Tmem63b, Mechanosensitive cation channel TMEM63B (Q3TWI9; experimental; PMID:31243992, PMID:32375046, PMID:37945568); Tmem109, Voltage-gated monoatomic cation channel TMEM109 (Q3UBX0; by similarity); Mcu, Calcium uniporter protein, mitochondrial (Q3UMR5; by similarity); P2rx3, P2X purinoceptor 3 (Q3UR32; by similarity); Cnga4, Cyclic nucleotide-gated channel alpha-4 (Q3UW12; physiological direction right-to-left; by similarity); Vdac1, Non-selective voltage-gated ion channel VDAC1 (Q60932; by similarity); Grik1, Glutamate receptor ionotropic, kainate 1 (Q60934; by similarity); Trpc1, Short transient receptor potential channel 1 (Q61056; by similarity); Trpc6, Short transient receptor potential channel 6 (Q61143; experimental; PMID:9368034); Cacna1e, Voltage-dependent R-type calcium channel subunit alpha-1E (Q61290; experimental; PMID:8071363); Grid2, Glutamate receptor ionotropic, delta-2 (Q61625; curator inference; PMID:34936451); Grid1, Glutamate receptor ionotropic, delta-1 (Q61627; by similarity); Cnga2, Cyclic nucleotide-gated channel alpha-2 (Q62398; by similarity); Asic1, Acid-sensing ion channel 1 (Q6NXK8; experimental; PMID:15369669); Orai3, Protein orai-3 (Q6P8G8; physiological direction right-to-left; by similarity); Asic3, Acid-sensing ion channel 3 (Q6X1Y6; by similarity); Trpv1, Transient receptor potential cation channel subfamily V member 1 (Q704Y3; experimental; PMID:15194687, PMID:15489017); Catsper3, Cation channel sperm-associated protein 3 (Q80W99; curator inference; PMID:17344468, PMID:21412339); Orai2, Protein orai-2 (Q8BH10; physiological direction right-to-left; by similarity); Trpa1, Transient receptor potential cation channel subfamily A member 1 (Q8BLA8; by similarity); Chrnb3, Neuronal acetylcholine receptor subunit beta-3 (Q8BMN3; by similarity); Catsper4, Cation channel sperm-associated protein 4 (Q8BVN3; experimental; PMID:17227845, PMID:17344468); Tpcn2, Two pore channel protein 2 (Q8BWC0; physiological direction right-to-left; experimental; PMID:25144390); Orai1, Calcium release-activated calcium channel protein 1 (Q8BWG9; physiological direction right-to-left; by similarity); Tmem150c, Transmembrane protein 150C (Q8C8S3; experimental; PMID:27321926); Tmem63c, Osmosensitive cation channel TMEM63C (Q8CBX0; curator inference; PMID:32375046, PMID:37945568); Piezo2, Piezo-type mechanosensitive ion channel component 2 (Q8CD54; experimental; PMID:31435011); Panx3, Pannexin-3 (Q8CEG0; experimental; PMID:21690309); Trpm6, Transient receptor potential cation channel subfamily M member 6 (Q8CIR4; experimental; PMID:28821869); P2rx2, P2X purinoceptor 2 (Q8K3P1; by similarity); Trpv3, Transient receptor potential cation channel subfamily V member 3 (Q8K424; experimental; PMID:12016205); Mcoln2, Mucolipin-2 (Q8K595; experimental; PMID:19763610); Calhm5, Calcium homeostasis modulator protein 5 (Q8R100; experimental; PMID:41894331); Chrnb4, Neuronal acetylcholine receptor subunit beta-4 (Q8R493; by similarity); Trpm8, Transient receptor potential cation channel subfamily M member 8 (Q8R4D5; experimental; PMID:11893340, PMID:12654248, PMID:15190109); Mcoln3, Mucolipin-3 (Q8R4F0; experimental; PMID:17989217); Chrna3, Neuronal acetylcholine receptor subunit alpha-3 (Q8R4G9; by similarity); Tmc2, Transmembrane channel-like protein 2 (Q8R4P4; experimental; PMID:23871232); Tmc1, Transmembrane channel-like protein 1 (Q8R4P5; experimental; PMID:23871232, PMID:30138589, PMID:36191207); P2rx5, P2X purinoceptor 5 (Q91VE2; by similarity); Trpv6, Transient receptor potential cation channel subfamily V member 6 (Q91WD2; experimental; PMID:12574114, PMID:12601087, PMID:12765696); Chrna2, Neuronal acetylcholine receptor subunit alpha-2 (Q91X60; by similarity); Trpm2, Transient receptor potential cation channel subfamily M member 2 (Q91YD4; by similarity); Tmem63a, Mechanosensitive cation channel TMEM63A (Q91YT8; curator inference; PMID:32375046); Catsper1, Cation channel sperm-associated protein 1 (Q91ZR5; experimental; PMID:14657352, PMID:11595941); Grin3b, Glutamate receptor ionotropic, NMDA 3B (Q91ZU9; experimental; PMID:12008020, PMID:14602821); Tmco1, Calcium load-activated calcium channel (Q921L3; experimental; PMID:27212239); Trpm7, Transient receptor potential cation channel subfamily M member 7 (Q923J1; experimental; PMID:11161216, PMID:11385574, PMID:29343440); Cldn16, Claudin-16 (Q925N4; curator inference; PMID:17442678); Cacna1d, Voltage-dependent L-type calcium channel subunit alpha-1D (Q99246; experimental; PMID:16354915); Mcoln1, Mucolipin-1 (Q99J21; experimental; PMID:17989217); Trpv4, Transient receptor potential cation channel subfamily V member 4 (Q9EPK8; experimental; PMID:11094154, PMID:12093812, PMID:12538589, PMID:14691263); Tpcn1, Two pore calcium channel protein 1 (Q9EQJ0; physiological direction right-to-left; by similarity); Chrnb2, Neuronal acetylcholine receptor subunit beta-2 (Q9ERK7; by similarity); Cldn19, Claudin-19 (Q9ET38; curator inference; PMID:19706394); Htr3b, 5-hydroxytryptamine receptor 3B (Q9JHJ5; by similarity); Panx1, Pannexin-1 (Q9JIP4; by similarity); Cacna1f, Voltage-dependent L-type calcium channel subunit alpha-1F (Q9JIS7; by similarity); P2rx4, P2X purinoceptor 4 (Q9JJX6; by similarity); Cnga3, Cyclic nucleotide-gated channel alpha-3 (Q9JJZ8; by similarity); Cngb3, Cyclic nucleotide-gated channel beta-3 (Q9JJZ9; by similarity); Trpc4, Short transient receptor potential channel 4 (Q9QUQ5; experimental; PMID:11175743); Trpc5, Short transient receptor potential channel 5 (Q9QX29; experimental; PMID:9553080); Trpc3, Short transient receptor potential channel 3 (Q9QZC1; by similarity); Chrna6, Neuronal acetylcholine receptor subunit alpha-6 (Q9R0W9; by similarity); Trpc2, Short transient receptor potential channel 2 (Q9R244; experimental; PMID:14642279); Trpv2, Transient receptor potential cation channel subfamily V member 2 (Q9WTR1; experimental; PMID:10559903, PMID:11707512); Trpc7, Short transient receptor potential channel 7 (Q9WVC5; experimental; PMID:10488066); Cldn10, Claudin-10 (Q9Z0S6; experimental; PMID:19383724); P2rx7, P2X purinoceptor 7 (Q9Z1M0; by similarity); Gria4, Glutamate receptor 4 (Q9Z2W8; by similarity); Gria3, Glutamate receptor 3 (Q9Z2W9; by similarity); Itpr2, Inositol 1,4,5-trisphosphate-gated calcium channel ITPR2 (Q9Z329; experimental; PMID:15632133, PMID:19608738, PMID:20189985, PMID:22547632, PMID:25329695)
